# UDP-N-acetyl-beta-L-fucosamine <=> UDP-2,6-dideoxy-2-acetamidino-beta-L-galactose
KEGG reaction R12584

## Equation
UDP-N-acetyl-beta-L-fucosamine <=> UDP-2,6-dideoxy-2-acetamidino-beta-L-galactose

## Compounds
UDP-N-acetyl-beta-L-fucosamine (C20774, C17H27N3O16P2)
UDP-2,6-dideoxy-2-acetamidino-beta-L-galactose (C22270, C17H28N4O15P2)

## Substrate-product pairs
UDP-N-acetyl-beta-L-fucosamine / UDP-2,6-dideoxy-2-acetamidino-beta-L-galactose (RC03553)

## Pathways
Biosynthesis of various nucleotide sugars (map00541)
Metabolic pathways (map01100)
Biosynthesis of nucleotide sugars (map01250)

## Orthologs
putative aminotransferase (wbuX, K24259)

## Comment
unclear reaction
amidotransferase
